C12orf44: innate immunity interactions
Curated in InnateDB. Organism: Homo sapiens.

- C12orf44 interacts with ATG13 (physical association). anti tag coimmunoprecipitation, epithelial cell, embryonic kidney cell line, PMID 19597335; anti tag coimmunoprecipitation, epithelial cell, embryonic kidney cell line, PMID 19287211; pull down, epithelial cell, embryonic kidney cell line, PMID 19287211; anti tag coimmunoprecipitation, epithelial cell, embryonic kidney cell line, PMID 20562859; affinity chromatography technology, PMID 20562859; two hybrid, PMID 24290141
- C12orf44 interacts with ULK1 (physical association). anti tag coimmunoprecipitation, epithelial cell, embryonic kidney cell line, PMID 19287211
- Complex of 4 interactors (physical association). coimmunoprecipitation, epithelial cell, embryonic kidney cell line, PMID 19597335